Ortholog: sn-glycerol 3-phosphate transport system permease protein
KEGG ortholog K05814
Symbol: ugpA

Pathways:
  ABC transporters (map02010)

Functional classification:
  KEGG Orthology (KO) > Brite Hierarchies > Protein families: signaling and cellular processes > Transporters
  Transporters > ABC transporters, prokaryotic type > Saccharide, polyol, and lipid transporters > Putative sn-Glycerol 3-phosphate transporter

Genes in model organisms:
  Escherichia coli K-12 MG1655: ugpA
  Mycobacterium tuberculosis H37Rv: ugpA

Cross-references:
  COG: COG1175
  TC: 3.A.1.1.3

References:
  Overduin P et al. Nucleotide sequence of the ugp genes of Escherichia coli K-12: homology to the maltose system. Mol Microbiol 2:767-75 (1988) PMID:3062310
  Hekstra D and Tommassen J. Functional exchangeability of the ABC proteins of the periplasmic binding protein-dependent transport systems Ugp and Mal of Escherichia coli. J Bacteriol 175:6546-52 (1993) PMID:8407831
